A KEGG ortholog group

[Functional classification]
KEGG Orthology (KO) > Brite Hierarchies > Protein families: genetic information processing > Chromosome and associated proteins
Chromosome and associated proteins > Eukaryotic type > Centromeric chromatin formation proteins > Kinetochore proteins > DASH complex

Name of this ortholog: DASH complex subunit DAD3
KEGG ortholog K11568
Symbol: DAD3

[Genes in model organisms]
Saccharomyces cerevisiae (budding yeast): DAD3
Schizosaccharomyces pombe (fission yeast): dad3

[References]
Westermann S et al. Formation of a dynamic kinetochore- microtubule interface through assembly of the Dam1 ring complex. Mol Cell 17:277-90 (2005) PMID:15664196
